MIBiG BGC0003283: phomactin R, phomactin C, phomactin I, phomactin P and 8 more

Organism: Phoma sp. (NCBI taxon 1707701)
Biosynthetic class: terpene, Diterpene (precursor GGPP; prenyltransferases PhmB; synthases or cyclases PhmA)
Locus: OR420913. Evidence linking the locus to the compound: Heterologous expression [doi:10.1002/anie.202312996]
Annotation: completeness complete, quality questionable.

Compounds
- phomactin R: C20H28O2, 300.2100 Da; SMILES C=C1C(C([C@@H]2[C@]3(C)O2)=O)=CC[C@@H](C)[C@@]1(CC/C(C)=C/CC3)C; bioactivity: Other (tested, not observed); structure evidence: NMR [doi:10.1002/anie.202312996]; Mass spectrometry [doi:10.1002/anie.202312996]
- phomactin C: C20H28O3, 316.2000 Da; SMILES C[C@]1(CC/C(C)=C/CC2)[C@@H](CC=C(C([C@@H]3[C@]2(C)O3)=O)[C@@H]1C=O)C; bioactivity: Other (tested, not observed); structure evidence: NMR [doi:10.1002/anie.202312996]; Mass spectrometry [doi:10.1002/anie.202312996]
- phomactin I: C20H28O4, 332.2000 Da; SMILES C=C1C(C([C@@H]2[C@]3(C)O2)=O)=C[C@H](O)[C@@H](C)[C@@]1(CC[C@@]([C@@H]4CC3)(O4)C)C; bioactivity: Other (tested, not observed); structure evidence: NMR [doi:10.1002/anie.202312996]; Mass spectrometry [doi:10.1002/anie.202312996]
- phomactin P: C20H28O3, 316.2000 Da; SMILES C=C1C(C([C@@H]2[C@]3(C)O2)=O)=CC[C@@H](C)[C@@]1(CC[C@@]([C@@H]4CC3)(O4)C)C; bioactivity: Other (tested, not observed); structure evidence: NMR [doi:10.1002/anie.202312996]; Mass spectrometry [doi:10.1002/anie.202312996]
- phomactin E: C20H30O3, 318.2200 Da; SMILES C[C@]1(CC/C(C)=C/CC2)[C@@H](CC=C(C([C@@H]3[C@]2(C)O3)=O)[C@@]1(O)C)C; bioactivity: Other (tested, not observed); structure evidence: NMR [doi:10.1002/anie.202312996]; Mass spectrometry [doi:10.1002/anie.202312996]
- phomactin S: C20H30O3, 318.2200 Da; SMILES C[C@]1(CC[C@@]([C@@H]2CC3)(O2)C)[C@@H](CC=C(C([C@@H]4[C@]3(C)O4)=O)[C@H]1C)C; bioactivity: Other (tested, not observed); structure evidence: NMR [doi:10.1002/anie.202312996]; Mass spectrometry [doi:10.1002/anie.202312996]
- phomactin W: C20H30O3, 318.2200 Da; SMILES C[C@]1(CC[C@@]([C@@H]2CC3)(O2)C)[C@@H](C(C=C(C[C@@H]4[C@]3(C)O4)[C@H]1C)=O)C; bioactivity: Other (tested, not observed); structure evidence: NMR [doi:10.1002/anie.202312996]; Mass spectrometry [doi:10.1002/anie.202312996]
- phomactin B2: C20H28O3, 316.2000 Da; SMILES C=C1C(C([C@@H]2[C@]3(C)O2)=O)=C[C@H](O)[C@@H](C)[C@@]1(CC/C(C)=C/CC3)C; bioactivity: Other (tested, not observed); structure evidence: NMR [doi:10.1002/anie.202312996]; Mass spectrometry [doi:10.1002/anie.202312996]
- phomactatriene: C20H32, 272.2500 Da; SMILES C[C@]12[C@@H](CC=C(C/C=C(C)\CC/C=C(C)/CC2)[C@H]1C)C; bioactivity: Other (tested, not observed); structure evidence: NMR [doi:10.1002/anie.202312996]; X-ray crystallography [doi:10.1002/anie.202312996]; Mass spectrometry [doi:10.1002/anie.202312996]
- phomactin B4: C20H30O3, 318.2200 Da; SMILES C[C@]1(CC/C(C)=C/CC2)[C@@H]([C@@H](O)C=C(C([C@@H]3[C@]2(C)O3)=O)[C@H]1C)C; bioactivity: Other (tested, not observed); structure evidence: NMR [doi:10.1002/anie.202312996]; Mass spectrometry [doi:10.1002/anie.202312996]
- phomactin B3: C20H28O3, 316.2000 Da; SMILES C[C@]1(CC/C(C)=C/CC2)[C@@H]([C@H](O)C=C(C([C@@H]3[C@]2(C)O3)=O)C1=C)C; bioactivity: Other (tested, not observed); structure evidence: NMR [doi:10.1002/anie.202312996]; Mass spectrometry [doi:10.1002/anie.202312996]
- phomactin V1: C20H28O3, 316.2000 Da; SMILES C[C@]1(CC(O)/C(C)=C/CC2)[C@@H](CC=C(C([C@@H]3[C@]2(C)O3)=O)C1=C)C; structure evidence: NMR [doi:10.1002/anie.202312996]; Mass spectrometry [doi:10.1002/anie.202312996]

Annotated genes
- phmB (WNN28535.1): geranylgeranyl diphosphate synthase
- phmA (WNN28534.1): phomactatriene synthase
- phmC (WNN28533.1): cytochrome P450 monooxygenase
- phmE (WNN28536.1): short-chain dehydrogenase/reductase
- phmH (WNN28538.1): hypothetical protein
- phmI (WNN28539.1): hypothetical protein
- phmD (WNN28540.1): 3-hydroxy-3-methylglutaryl-coenzyme A
- phmF (WNN28541.1): major facilitator type transporter

Enzyme order: phmB+phmA->phmC => Phomactin R (C/C1=C\CC[C@]2(O[C@@H]2C(C3=CC[C@H](C(CC1)(C3=C)C)C)=O)C); Phomactin C (C/C1=C\CC[C@@]2(C)O[C@@H]2C(=O)C2=CC[C@@H](C)C(C)(CC1)[C@H]2C=O); Phomactin I (C[C@@H]1[C@H](C=C2C(=C)[C@]1(CC[C@]3([C@@H](O3)CC[C@@]4([C@@H](C2=O)O4)C)C)C)O); Phomactin P (C[C@@H]1CC=C2C([C@@]1(C)CC[C@@]3(C)[C@H](CC[C@]4(C)[C@H](O4)C2=O)O3)=C); Phomactin E (C[C@@H]1CC=C2C([C@@H]3[C@@](CC/C=C(C)\CC[C@]1(C)[C@@]2(O)C)(C)O3)=O); Phomactin S (C[C@@H]1C2=CC[C@H]([C@@]1(CC[C@@]3(O[C@H]3CC[C@]4(O[C@@H]4C2=O)C)C)C)C); Phomactin B2 (C[C@@H]1[C@H](O)C=C2C([C@@H]3[C@@](CC/C=C(C)\CC[C@]1(C)[C@@]2(O)C)(C)O3)=O); Phomactin W (C[C@@H]([C@@](C)(CC[C@](C)(O1)[C@@H]1CC[C@]2(C)[C@H](O2)C3)[C@@H]4C)C3=CC4=O) [doi:10.1002/anie.202312996]

References: doi:10.1002/anie.202312996, doi:10.7164/antibiotics.48.1188, doi:10.1021/jo00082a012